MNXR104738: Tricarballylate Exchange

Reaction: tricarballylate [side 1] = tricarballylate [side 2]
Mass and charge balanced. Transport between compartments.

The same reaction in each source database:
- BiGG EX_tcb_e (Tricarballylate Exchange): Tricarballylate [model boundary] = Tricarballylate [extracellular]
- BiGG TCBt2ex (Tricarballylate transport into periplasm): Tricarballylate [periplasm] = Tricarballylate [extracellular]
